# MtlR - Streptococcaceae

Organism: Streptococcaceae
Source: RegPrecise 3
Regulator type: Transcription factor
Regulation mode: activator
Genomes: Streptococcus pneumoniae TIGR4 (4 genes); Streptococcus mutans UA159 (4 genes); Streptococcus uberis 0140J (4 genes); Lactococcus lactis subsp. cremoris SK11 (3 genes); Lactococcus lactis subsp. lactis Il1403 (3 genes); Streptococcus gallolyticus UCN34 (4 genes)
Most common sites: TTTGACACAAAATCTGTGACAAA, TTTGGCAAAACTTTTGTGCCAAA, TGTGTCACAGCTTTTGTGCCAAA, TTTGACACAATTGTCGTCACACA, TCTGACACAATTGTTGTGACACA, TTTGTCACAAATTTTGTGACAAA

Regulated gene orthologs, most conserved first:
- mtlR (Mannitol utilization transcription activator MtlR, BglG family): 6 of 6 genomes (SP_0395, SMU.1184c, SUB0996, LACR_0028, L30901, GALLO_0994)
- mtlF (PTS system, mannitol-specific IIA component (EC 2.7.1.69)): 6 of 6 genomes (SP_0396, SMU.1183, SUB0995, LACR_0029, L32907, GALLO_0995)
- mtlD (Mannitol-1-phosphate 5-dehydrogenase (EC 1.1.1.17)): 6 of 6 genomes (SP_0397, SMU.1182, SUB0994, LACR_0030, L33416, GALLO_0996)
- mtlA (PTS system, mannitol-specific IIB component (EC 2.7.1.69) / PTS system, mannitol-specific IIC component (EC 2.7.1.69)): 4 of 6 genomes (SP_0394, SMU.1185, SUB0997, GALLO_0993)

Biological process: Mannitol utilization
Effector: MtlA, mannitol-specific enzyme IICB PTS component; HPr, phosphocarrier protein
Regulator family: BglG
